Enzyme: 4-alpha-D-{(1->4)-alpha-D-glucano}trehalose trehalohydrolase
EC 3.2.1.141
Class: Hydrolases > Glycosylases > Glycosidases, i.e. enzymes that hydrolyse O- and S-glycosyl compounds
Systematic name: 4-alpha-D-[(1->4)-alpha-D-glucano]trehalose glucanohydrolase (trehalose-producing)
Also called: malto-oligosyltrehalose trehalohydrolase

[Reaction]
hydrolysis of (1->4)-alpha-D-glucosidic linkage in 4-alpha-D-[(1->4)-alpha-D-glucanosyl]n trehalose to yield trehalose and (1->4)-alpha-D-glucan

[Reactions in KEGG]
1-alpha-D-[(1->4)-alpha-D-Glucosyl](n-1)-alpha-D-glucopyranoside + H2O <=> alpha,alpha-Trehalose + Maltodextrin (R11256)

[Pathways]
Starch and sucrose metabolism (map00500)
Metabolic pathways (map01100)
Biosynthesis of secondary metabolites (map01110)

[Orthologs]
maltooligosyltrehalose trehalohydrolase (treZ, glgZ, K01236)

[History]
EC 3.2.1.141 created 1999

[References]
Maruta K et al. Formation of trehalose from maltooligosaccharides by a novel enzymatic system. Biosci Biotechnol Biochem 59:1829-34 (1995) PMID:8534970
Nakada T et al. Purification and characterization of a novel enzyme, maltooligosyl trehalose trehalohydrolase, from Arthrobacter sp. Q36. Biosci Biotechnol Biochem 59:2215-8 (1995) PMID:8611745
Nakada T et al. Purification and characterization of thermostable maltooligosyl trehalose trehalohydrolase from the thermoacidophilic archaebacterium Sulfolobus acidocaldarius. Biosci Biotechnol Biochem 60:267-70 (1996) PMID:9063974
